# Pertussis vaccine
KEGG drug D06514

[Efficacy]
  Active immunization (pertussis)

[Cross-references]
  PubChem: 47208170
